Pathway figure: Enzymatic pathway for inositol lipid synthesis in BT
Paper: Characterization of inositol lipid metabolism in gut-associated Bacteroidetes. Stacey L. Heaver, et al. Nat Microbiol. 2022;7(7):986-1000. PMC9246714, F1

Caption: a, The de novo sphingolipid synthesis metabolic pathway in relation to inositol lipid synthesis, with BT enzymes investigated in this study (bolded black) and representative lipid structures, with chain length and branching reflecting predominant structures determined by fatty acid methyl ester analysis (see , Supplementary Figs. and , and Table ). Branching patterns of dihydroceramide-based lipids are predicted and not confirmed. Sphingolipid structures are named in purple and shown on a light blue background; glycerophospholipid structures are named in green on a grey background. Inositol lipids are outlined with a dashed line box. SPT, serine palmitoyltransferase. b, The genomic region of BT inositol and inositol lipid synthesis, with chromosomal numbering (shown in reverse orientation). Gene colour (blue or red) indicates membership in a predicted operon by BioCyc. Annotations are of the enzyme functions elucidated in this study (due to the lack of a lipid phenotype in its knockout strain, BT_1524 remains hypothetical). Substrates and products for the sphingolipid portion of a are not listed, as these reactions (beyond SPT) have not been characterized in the Bacteroidetes.
